Organism: Homo sapiens
Source: CORUM
Cell line: HeLa S3 cells
Purification: pull down; fluorescence microscopy
Reference: PMID 12925766

Subunits (3):
- AURKB (aurora kinase B): Aurora kinase B
- BIRC5 (baculoviral IAP repeat containing 5): Baculoviral IAP repeat-containing protein 5
- INCENP (inner centromere protein): Inner centromere protein

Complex: Chromosomal passenger complex CPC (INCENP, BIRC5, AURKB)
All three proteins showed very similar changes in cell cycle progression, low in G1/S, increased during G2 and M. The studies revealed an evolutionarily conserved mechanism for Aurora B activation by INCENP binding and phosphorylation.
Functions: mitotic cell cycle; chromosome, centromeric region; chromosome segregation; spindle assembly
